Organism: Homo sapiens
Source: CollecTRI2
Regulator class: DNA-binding transcription factor
Content: signed links from curated resources and from text mining of abstracts (ExTRI2); counts in brackets are statements of an increase or a decrease

Activated targets (13):
- AANAT (aralkylamine N-acetyltransferase): ExTRI2; PMID 31609018
- BHLHE23 (basic helix-loop-helix family member e23): ExTRI2; PMID 32937137
- CCND1 (cyclin D1): ExTRI2; PMID 25668206
- CGA (glycoprotein hormones, alpha polypeptide): NTNU Curated, DoRothEA_A; PMID 17667940
- CHGA (chromogranin A): ExTRI2; PMID 17667940
- FOXL2 (forkhead box L2): ExTRI2 (2 up, 0 down); PMID 16840539, 35277652
- FSHB (follicle stimulating hormone subunit beta): ExTRI2, DoRothEA_A (2 up, 0 down); PMID 15271874, 19856252
- GGH (gamma-glutamyl hydrolase): ExTRI2 (4 up, 0 down); PMID 15998782, 18445675, 27820671
- LHX3 (LIM homeobox 3): ExTRI2; PMID 32937137
- POMC (proopiomelanocortin): ExTRI2; PMID 23029363
- POU1F1 (POU class 1 homeobox 1): ExTRI2, TRRUST, GOA, SIGNOR, DoRothEA_A (10 up, 0 down); PMID 15998782, 19856252
- PRL (prolactin): ExTRI2, DoRothEA_A; PMID 18445675
- SLIT2 (slit guidance ligand 2): ExTRI2; PMID 27819291

Repressed targets (2):
- CDKN1A (cyclin dependent kinase inhibitor 1A): ExTRI2 (0 up, 2 down); PMID 25668206
- AFP (alpha fetoprotein): ExTRI2 (1 up, 2 down); PMID 21965270

Targets with no sign in the literature, given a positive sign by the database's default rules (2):
- TSHB (thyroid stimulating hormone subunit beta): DoRothEA_A
- GH1 (growth hormone 1): DoRothEA_A

Regulator: LHX4 (LIM homeobox 4)
